Organism: Homo sapiens
Source: Ramilowski location, location

Members (5):
1. OCRL, PCARE, PDC, PPEF2, RP1

Category: photoreceptor outer segment